A drug group

## Class
* Cardiovascular agent
* DG01708  Coumarin anticoagulant
* DG01712  Antiplatelet agent
* DG01950  Antithrombotic agent
* DG01708  Coumarin anticoagulant
* DG01712  Antiplatelet agent

This drug group is Cloricromen.
KEGG drug group DG00154

## Members
* D07139  Cloricromen (INN)
* D07736  Cloricromen hydrohloride

## Comment
* ATC code: B01AC02
